# N1a-N1d:*+*+*-C1a+C1a+C1a:C1c-C1c; O6a-O7a:*-C1a:C6a-C7a
KEGG reaction class RC03382 (atom-type changes at the reaction centre, the different atoms and the matched atoms)

## Substrate-product pairs
  Peptide 2-(3-carboxy-3-aminopropyl)-L-histidine / Peptide diphthine methyl ester

## Reactions
  4 S-Adenosyl-L-methionine + Peptide 2-(3-carboxy-3-aminopropyl)-L-histidine <=> 4 S-Adenosyl-L-homocysteine + Peptide diphthine methyl ester (R11165)

## Orthologs
  diphthine methyl ester synthase [EC:2.1.1.314] (K00586)
